Ortholog: integral membrane protein 2B
KEGG ortholog K18264
Symbol: ITM2B

[Diseases]
- Familial dementia (H01184)
- Retinal dystrophy with inner retinal dysfunction and ganglion cell abnormalities (H02288)

[Functional classification]
- KEGG Orthology (KO) > Brite Hierarchies > Protein families: signaling and cellular processes > Exosome
- Exosome > Exosomal proteins > Exosomal proteins of other body fluids (saliva and urine)

[Genes in model organisms]
- Homo sapiens (human): ITM2B
- Mus musculus (house mouse): Itm2b
- Drosophila melanogaster (fruit fly): CG3662
- Caenorhabditis elegans (nematode): itm-2
- Rattus norvegicus (rat): Itm2b
- Danio rerio (zebrafish): itm2ba, itm2bb

[Cross-references]
- GO: 0001540

[References]
- Matsuda S et al. The familial dementia BRI2 gene binds the Alzheimer gene amyloid-beta precursor protein and inhibits amyloid-beta production. J Biol Chem 280:28912-6 (2005) doi:10.1074/jbc.C500217200
